Reactions and enzymes of one metabolic pathway
-  (EC 2.3.1): cyanidin 3,7-di-O-beta-D-glucoside + 1-O-4-hydroxybenzoyl-beta-D-glucose = cyanidin 3-O-glucoside-7-O-(6-O-(p-hydroxybenzoyl)-glucoside) + D-glucopyranose
   note: natural substrates
   ids: MetaCyc RXN-15372
-  (EC 2.4.1): cyanidin 3-O-glucoside-7-O-(6-O-(p-hydroxybenzoyl)-glucoside) + 1-O-4-hydroxybenzoyl-beta-D-glucose = cyanidin 3-O-glucoside-7-O-(6-O-(4-O-(glucosyl)-oxybenzoyl)-glucoside) + 4-hydroxybenzoate + H+
   note: natural substrates
   ids: MetaCyc RXN-15373
-  (EC 2.3.1): cyanidin 3-O-glucoside-7-O-(6-O-(4-O-(glucosyl)-oxybenzoyl)-glucoside) + 1-O-4-hydroxybenzoyl-beta-D-glucose = cyanidin 3-O-glucoside-7-O-(6-O-(4-O-(6-O-(p-hydroxybenzoyl)-glucosyl)-oxybenzoyl)-glucoside) + D-glucopyranose
   note: natural substrates
   ids: MetaCyc RXN-15374
Gene names in square brackets are Swiss-Prot proteins with that EC number.

Pathway: cyanidin 3,7-diglucoside polyacylation biosynthesis (MetaCyc pathway; reactions matched in BKMS-react)